MNXR195452: all-trans-octaprenyl-diphosphate:4-hydroxybenzoate 3-octaprenyltransferase

Reaction: diphosphate + 4-hydroxy-3-(all-trans-octaprenyl)benzoate = all-trans-octaprenyl diphosphate + 4-hydroxybenzoate
Mass and charge balanced.
Compounds:
- diphosphate (MNXM11; chebi:33019), HO7P2, charge -3, SMILES [H]OP(=O)([O-])OP(=O)([O-])[O-]
- 4-hydroxy-3-(all-trans-octaprenyl)benzoate (MNXM1368760; chebi:1617), C47H69O3, charge -1, SMILES CC(C)=CCC/C(C)=C/CC/C(C)=C/CC/C(C)=C/CC/C(C)=C/CC/C(C)=C/CC/C(C)=C/CC/C(C)=C/CC1=CC(C(=O)[O-])=CC=C1O
- all-trans-octaprenyl diphosphate (MNXM1372305; chebi:57711), C40H65O7P2, charge -3, SMILES CC(C)=CCC/C(C)=C/CC/C(C)=C/CC/C(C)=C/CC/C(C)=C/CC/C(C)=C/CC/C(C)=C/CC/C(C)=C/COP(=O)([O-])OP(=O)([O-])[O-]
- 4-hydroxybenzoate (MNXM164; chebi:17879), C7H5O3, charge -1, SMILES O=C([O-])C1=CC=C(O)C=C1
EC numbers: 2.5.1.-; 2.5.1.39 (4-hydroxybenzoate polyprenyltransferase)

The same reaction in each source database:
- MetaCyc 4OHBENZOATE-OCTAPRENYLTRANSFER-RXN: all-trans-octaprenyl diphosphate + 4-hydroxybenzoate => 4-hydroxy-3-octaprenylbenzoate + diphosphate
- Rhea 27782: all-trans-octaprenyl diphosphate + 4-hydroxybenzoate = 4-hydroxy-3-(all-trans-octaprenyl)benzoate + diphosphate
- ModelSEED rxn03893 (all-trans-octaprenyl-diphosphate:4-hydroxybenzoate 3-octaprenyltransferase; Hydroxybenzoate octaprenyltransferase; Hydroxybenzoateoctaprenyltransferase; R05615): 4-Hydroxybenzoate + Farnesylfarnesylgeraniol = PPi + H+ + 3-Octaprenyl-4-hydroxybenzoate
- ModelSEED rxn18965 (4OHBENZOATE-OCTAPRENYLTRANSFER-RXN.p; Hydroxybenzoate octaprenyltransferase; Hydroxybenzoateoctaprenyltransferase; all-trans-octaprenyl-diphosphate:4-hydroxybenzoate 3-octaprenyltransferase): 4-Hydroxybenzoate + Farnesylfarnesylgeraniol = PPi + H+ + 3-Octaprenyl-4-hydroxybenzoate
- ModelSEED rxn35679 (4OHBENZOATE-OCTAPRENYLTRANSFER-RXN.c; Hydroxybenzoate octaprenyltransferase; Hydroxybenzoateoctaprenyltransferase; all-trans-octaprenyl-diphosphate:4-hydroxybenzoate 3-octaprenyltransferase): 4-Hydroxybenzoate + Farnesylfarnesylgeraniol = PPi + H+ + 3-Octaprenyl-4-hydroxybenzoate
